Neural retina development enabled by stim2a and stim2b Drer
GO-CAM causal activity model. Organism: Danio rerio.
Gene products: stim2a, stim2b

Activities:
1. activity of stim2a [PMID 39424970]
   is causally upstream of or within neural retina development [PMID 39424970]
2. activity of stim2b [PMID 39424970]
   is causally upstream of or within neural retina development [PMID 39424970]